Oxygen (part 15 of 15)
Homo sapiens, Comparative Toxicogenomics Database, MeSH D010100

- 1-cyclopropyl-4-(4-((5-methyl-3-(3-(4-(trifluoromethoxy)phenyl)-1,2,4-oxadiazol-5-yl)-1H-pyrazol-1-yl)methyl)pyridin-2-yl)piperazine inhibits the reaction [Oxygen deficiency results in increased positive regulation of transcription from RNA polymerase II promoter in response to hypoxia], in HCT116 Cells (PMID 24403227)
- Oxygen deficiency results in increased positive regulation of transcription from RNA polymerase II promoter in response to hypoxia, in HCT116 Cells (PMID 24403227)
- Oxygen deficiency results in decreased positive regulation of translation, in Colon, Cell Line, Tumor (PMID 25030372)
- Cycloheximide promotes the reaction [Oxygen deficiency affects positive regulation of vascular endothelial growth factor production], in Human Umbilical Vein Endothelial Cells, Cells, Cultured (PMID 8537383)
- Oxygen deficiency affects positive regulation of vascular endothelial growth factor production, in Human Umbilical Vein Endothelial Cells, Cells, Cultured (PMID 8537383)
- Oxygen deficiency affects positive regulation of vascular endothelial growth factor production, in Dermis, Microvessels, Endothelial Cells, Cells, Cultured (PMID 8537383)
- Oxygen deficiency affects positive regulation of vascular endothelial growth factor production, in Retinal Pigment Epithelium, Epithelial Cells, Cells, Cultured (PMID 24729934)
- Oxygen inhibits the reaction [Oxygen deficiency affects positive regulation of vascular endothelial growth factor production], in Human Umbilical Vein Endothelial Cells, Cells, Cultured (PMID 8537383)
- Resveratrol inhibits the reaction [Oxygen deficiency affects positive regulation of vascular endothelial growth factor production], in Retinal Pigment Epithelium, Epithelial Cells, Cells, Cultured (PMID 24729934)
- Minocycline inhibits the reaction [Oxygen deficiency affects positive regulation of vasculogenesis], in Human Umbilical Vein Endothelial Cells (PMID 24292262)
- Oxygen deficiency affects positive regulation of vasculogenesis, in Human Umbilical Vein Endothelial Cells (PMID 24292262)
- [N-(oxo-5,6-dihydrophenanthridin-2-yl)-N,N-dimethylacetamide hydrochloride co-treated with PLAT protein] inhibits the reaction [[Oxygen deficiency co-treated with Blood Glucose deficiency] results in increased positive regulation of vasoconstriction], in Middle Cerebral Artery (PMID 29651748)
- Folic Acid inhibits the reaction [[Oxygen deficiency affects protein import into nucleus] which results in increased import of HIF1A protein], in THP-1 Cells, Cell Nucleus (PMID 29685624)
- Folic Acid inhibits the reaction [[Oxygen deficiency affects protein import into nucleus] which results in increased import of HIF1A protein], in THP-1 Cells (PMID 26974319)
- Oxygen deficiency affects protein import into nucleus, in THP-1 Cells, Cell Nucleus (PMID 29685624)
- Oxygen deficiency affects protein import into nucleus, in THP-1 Cells (PMID 26974319)
- [Oxygen deficiency affects protein import into nucleus] which results in increased import of HIF1A protein, in THP-1 Cells, Cell Nucleus (PMID 29685624)
- [Oxygen deficiency affects protein import into nucleus] which results in increased import of HIF1A protein, in THP-1 Cells (PMID 26974319)
- [NADP co-treated with Oxygen] promotes the reaction [tianeptine results in increased protein modification process], in Liver, Microsomes (PMID 2383287)
- [[Glucose co-treated with Oxygen deficiency] results in increased activity of PARP1 protein] which results in increased protein poly-ADP-ribosylation, in Human Umbilical Vein Endothelial Cells (PMID 27288104)
- [Glucose co-treated with Oxygen deficiency] results in increased protein poly-ADP-ribosylation, in Human Umbilical Vein Endothelial Cells (PMID 27288104)
- [Oxygen deficiency results in increased activity of PARP1 protein] which results in increased protein poly-ADP-ribosylation, in Human Umbilical Vein Endothelial Cells (PMID 27288104)
- Oxygen deficiency results in increased protein poly-ADP-ribosylation, in Human Umbilical Vein Endothelial Cells (PMID 27288104)
- GSK3235025 inhibits the reaction [Oxygen deficiency results in increased pyroptosis], in Kidney, Cell Line (PMID 31885778)
- [GSK3235025 results in decreased expression of PRMT5 protein] inhibits the reaction [Oxygen deficiency results in increased pyroptosis], in Kidney, Cell Line (PMID 31885778)
- Oxygen deficiency results in increased pyroptosis, in Kidney, Cell Line (PMID 31885778)
- Acetylcysteine inhibits the reaction [eprenetapopt promotes the reaction [[Cisplatin co-treated with Oxygen deficiency] results in increased reactive oxygen species biosynthetic process]], in Lung, Cell Line, Tumor (PMID 29690507)
- Acetylcysteine inhibits the reaction [[Oxygen deficiency co-treated with Cisplatin] results in increased reactive oxygen species biosynthetic process], in Lung, Cell Line, Tumor (PMID 29690507)
- [Ascorbic Acid co-treated with alpha-Tocopherol co-treated with ferulic acid] inhibits the reaction [[Ozone co-treated with Oxygen] results in decreased reactive oxygen species biosynthetic process], in Keratinocytes (PMID 26270818)
- Cellfood inhibits the reaction [Oxygen deficiency results in increased reactive oxygen species biosynthetic process], in Human Umbilical Vein Endothelial Cells, Cell Line (PMID 21893688)
- eprenetapopt promotes the reaction [[Cisplatin co-treated with Oxygen deficiency] results in increased reactive oxygen species biosynthetic process], in Lung, Cell Line, Tumor (PMID 29690507)
- etomoxir inhibits the reaction [Oxygen promotes the reaction [Oxygen deficiency results in increased reactive oxygen species biosynthetic process]], in Prostate, Cell Line, Tumor, Intracellular Space (PMID 26087400)
- NOX4 protein affects the reaction [Oxygen results in increased reactive oxygen species biosynthetic process], in Lung, Cell Line (PMID 23517783)
- [Oxygen deficiency co-treated with Cisplatin] results in increased reactive oxygen species biosynthetic process, in Lung, Cell Line, Tumor (PMID 29690507)
- Oxygen deficiency results in decreased reactive oxygen species biosynthetic process, in Hep G2 Cells (PMID 19958256)
- Oxygen deficiency results in increased reactive oxygen species biosynthetic process, in Human Umbilical Vein Endothelial Cells, Cell Line (PMID 21893688)
- Oxygen deficiency results in increased reactive oxygen species biosynthetic process, in HCT116 Cells (PMID 28684144)
- Oxygen deficiency results in increased reactive oxygen species biosynthetic process, in Colon, Cell Line, Tumor (PMID 28684144)
- Oxygen deficiency results in increased reactive oxygen species biosynthetic process, in Prostate, Cell Line, Tumor, Intracellular Space (PMID 26087400)
- Oxygen promotes the reaction [Oxygen deficiency results in increased reactive oxygen species biosynthetic process], in Prostate, Cell Line, Tumor, Intracellular Space (PMID 26087400)
- Oxygen results in increased reactive oxygen species biosynthetic process, in Lung, Cell Line (PMID 23517783)
- [Ozone co-treated with Oxygen] results in increased reactive oxygen species biosynthetic process, in Keratinocytes (PMID 26270818)
- shikonin inhibits the reaction [Oxygen deficiency results in increased reactive oxygen species biosynthetic process], in HCT116 Cells (PMID 28684144)
- shikonin inhibits the reaction [Oxygen deficiency results in increased reactive oxygen species biosynthetic process], in Colon, Cell Line, Tumor (PMID 28684144)
- Acetylcysteine inhibits the reaction [[Oxygen deficiency affects reactive oxygen species metabolic process] which results in increased abundance of Reactive Oxygen Species], in Human Umbilical Vein Endothelial Cells, Intracellular Space (PMID 26906511)
- AHR mutant form promotes the reaction [Oxygen results in increased reactive oxygen species metabolic process], in Fetus, Lung, Microvessels, Endothelial Cells, Cells, Cultured (PMID 25831079)
- Bilirubin inhibits the reaction [Oxygen deficiency results in increased reactive oxygen species metabolic process], in Placenta, Cell Line, Tumor (PMID 25371888)
- bruceine D affects the reaction [[Oxygen deficiency affects reactive oxygen species metabolic process] which affects the abundance of Reactive Oxygen Species], in Hepatocytes, Cell Line, Tumor (PMID 34900531)
- bruceine D affects the reaction [[Oxygen deficiency affects reactive oxygen species metabolic process] which affects the abundance of Reactive Oxygen Species], in Hep G2 Cells (PMID 34900531)
- cobaltiprotoporphyrin inhibits the reaction [Oxygen deficiency results in increased reactive oxygen species metabolic process], in Placenta, Cell Line, Tumor (PMID 25371888)
- Diazoxide inhibits the reaction [Oxygen deficiency results in increased reactive oxygen species metabolic process], in Placenta, Cell Line, Tumor (PMID 25371888)
- diphenyleneiodonium inhibits the reaction [[Oxygen deficiency affects reactive oxygen species metabolic process] which results in increased abundance of Reactive Oxygen Species], in Human Umbilical Vein Endothelial Cells, Intracellular Space (PMID 26906511)
- diphenyleneiodonium inhibits the reaction [Oxygen deficiency results in increased reactive oxygen species metabolic process], in Skin, Cell Line, Tumor (PMID 23144690)
- Folic Acid inhibits the reaction [[Oxygen deficiency affects reactive oxygen species metabolic process] which results in increased abundance of Reactive Oxygen Species], in THP-1 Cells, Mitochondria (PMID 29685624)
- Folic Acid inhibits the reaction [[Oxygen deficiency affects reactive oxygen species metabolic process] which results in increased abundance of Reactive Oxygen Species], in Human Umbilical Vein Endothelial Cells, Intracellular Space (PMID 26906511)
- HMOX1 protein affects the reaction [Diazoxide inhibits the reaction [Oxygen deficiency results in increased reactive oxygen species metabolic process]], in Placenta, Cell Line, Tumor (PMID 25371888)
- icariin inhibits the reaction [[Oxygen co-treated with Oxygen deficiency] results in increased reactive oxygen species metabolic process], in Caco-2 Cells (PMID 25472572)
- Niacinamide inhibits the reaction [icariin inhibits the reaction [[Oxygen co-treated with Oxygen deficiency] results in increased reactive oxygen species metabolic process]], in Caco-2 Cells (PMID 25472572)
- Niacinamide inhibits the reaction [salvin inhibits the reaction [[Oxygen deficiency co-treated with Oxygen] results in increased reactive oxygen species metabolic process]], in Hep G2 Cells (PMID 24557422)
- Niacinamide promotes the reaction [[Oxygen deficiency co-treated with Oxygen] results in increased reactive oxygen species metabolic process], in Hep G2 Cells (PMID 24557422)
- [Oxygen co-treated with Oxygen deficiency] results in increased reactive oxygen species metabolic process, in Caco-2 Cells (PMID 25472572)
- Oxygen deficiency affects reactive oxygen species metabolic process, in THP-1 Cells, Mitochondria (PMID 29685624)
- Oxygen deficiency affects reactive oxygen species metabolic process, in Human Umbilical Vein Endothelial Cells, Intracellular Space (PMID 26906511)
- Oxygen deficiency affects reactive oxygen species metabolic process, in Hepatocytes, Cell Line, Tumor (PMID 34900531)
- Oxygen deficiency affects reactive oxygen species metabolic process, in Hep G2 Cells (PMID 34900531)
- [Oxygen deficiency affects reactive oxygen species metabolic process] which affects the abundance of Reactive Oxygen Species, in Hepatocytes, Cell Line, Tumor (PMID 34900531)
- [Oxygen deficiency affects reactive oxygen species metabolic process] which affects the abundance of Reactive Oxygen Species, in Hep G2 Cells (PMID 34900531)
- [Oxygen deficiency affects reactive oxygen species metabolic process] which results in increased abundance of Reactive Oxygen Species, in THP-1 Cells, Mitochondria (PMID 29685624)
- [Oxygen deficiency affects reactive oxygen species metabolic process] which results in increased abundance of Reactive Oxygen Species, in Human Umbilical Vein Endothelial Cells, Intracellular Space (PMID 26906511)
- [Oxygen deficiency co-treated with Oxygen] results in increased reactive oxygen species metabolic process, in Hep G2 Cells (PMID 24557422)
- Oxygen deficiency promotes the reaction [VEGFA protein results in increased reactive oxygen species metabolic process], in Skin, Cell Line, Tumor (PMID 23144690)
- Oxygen deficiency results in decreased reactive oxygen species metabolic process, in Embryonic Stem Cells, Cells, Cultured (PMID 38909692)
- [Oxygen deficiency results in decreased reactive oxygen species metabolic process] which results in decreased abundance of Reactive Oxygen Species, in Embryonic Stem Cells, Cells, Cultured, Intracellular Space (PMID 38909692)
- Oxygen deficiency results in increased reactive oxygen species metabolic process, in Human Umbilical Vein Endothelial Cells (PMID 24518827)
- Oxygen deficiency results in increased reactive oxygen species metabolic process, in Skin, Cell Line, Tumor (PMID 23144690)
- Oxygen deficiency results in increased reactive oxygen species metabolic process, in Placenta, Cell Line, Tumor (PMID 25371888)
- Oxygen results in increased reactive oxygen species metabolic process, in Fetus, Lung, Microvessels, Endothelial Cells, Cells, Cultured (PMID 25831079)
- Rotenone inhibits the reaction [Oxygen deficiency results in increased reactive oxygen species metabolic process], in Skin, Cell Line, Tumor (PMID 23144690)
- salvin inhibits the reaction [[Oxygen deficiency co-treated with Oxygen] results in increased reactive oxygen species metabolic process], in Hep G2 Cells (PMID 24557422)
- U 0126 inhibits the reaction [[Oxygen deficiency affects reactive oxygen species metabolic process] which results in increased abundance of Reactive Oxygen Species], in Human Umbilical Vein Endothelial Cells, Intracellular Space (PMID 26906511)
- zinc protoporphyrin inhibits the reaction [Diazoxide inhibits the reaction [Oxygen deficiency results in increased reactive oxygen species metabolic process]], in Placenta, Cell Line, Tumor (PMID 25371888)
- [Carbon Dioxide co-treated with Oxygen deficiency] results in increased regulation of blood pressure, in Cardiovascular System (PMID 7924126)
- Lisinopril inhibits the reaction [Oxygen deficiency results in increased regulation of blood pressure], in Cardiovascular System (PMID 8620717)
- Minoxidil inhibits the reaction [Oxygen deficiency results in increased regulation of blood pressure], in Pulmonary Artery (PMID 16544967)
- Nifedipine inhibits the reaction [Oxygen deficiency results in increased regulation of blood pressure], in Pulmonary Artery (PMID 3671896)
- Oxygen deficiency inhibits the reaction [Isoproterenol results in increased regulation of blood pressure], in Cardiovascular System (PMID 2850290)
- Oxygen deficiency results in increased regulation of blood pressure, in Pulmonary Artery (PMID 16544967, 3671896)
- Oxygen deficiency results in increased regulation of blood pressure, in Cardiovascular System (PMID 8620717)
- NFE2L2 gene mutant form promotes the reaction [Oxygen deficiency promotes the reaction [HBB gene mutant form results in decreased regulation of cell shape]], in Erythrocytes (PMID 29255069)
- Oxygen deficiency promotes the reaction [HBB gene mutant form results in decreased regulation of cell shape], in Erythrocytes (PMID 29255069)
- Oxygen affects regulation of gene expression, in Serum (PMID 22363556)
- Oxygen deficiency affects regulation of heart contraction, in Cardiovascular System (PMID 15923316)
- [Carbon Dioxide co-treated with Oxygen deficiency] results in increased regulation of heart rate, in Heart (PMID 7924126)
- Oxygen deficiency inhibits the reaction [Isoproterenol results in increased regulation of heart rate], in Heart (PMID 2850290)
- Oxygen deficiency results in increased regulation of heart rate, in Heart (PMID 3281927)
- bruceine D affects the reaction [Oxygen deficiency affects regulation of mitochondrial membrane potential], in Hepatocytes, Cell Line, Tumor, Mitochondria (PMID 34900531)
- bruceine D affects the reaction [Oxygen deficiency affects regulation of mitochondrial membrane potential], in Hep G2 Cells, Mitochondria (PMID 34900531)
- Catechin inhibits the reaction [Oxygen deficiency affects regulation of mitochondrial membrane potential], in Kidney Tubules, Proximal, Cell Line, Mitochondria, Mitochondrial Membranes (PMID 35883890)
- Oxygen deficiency affects regulation of mitochondrial membrane potential, in Kidney Tubules, Proximal, Cell Line, Mitochondria, Mitochondrial Membranes (PMID 35883890)
- Oxygen deficiency affects regulation of mitochondrial membrane potential, in Hepatocytes, Cell Line, Tumor, Mitochondria (PMID 34900531)
- Oxygen deficiency affects regulation of mitochondrial membrane potential, in Hep G2 Cells, Mitochondria (PMID 34900531)
- Oxygen affects regulation of the force of heart contraction, in Heart (PMID 22363556)
- [[Rotenone co-treated with Antimycin A] results in decreased respiratory electron transport chain] which results in decreased metabolism of Oxygen, in Monocytes, Cell Line, Tumor (PMID 28013001)
- Oxygen deficiency results in increased response to hypoxia, in Lung, Cell Line, Tumor (PMID 30381462)
- [Oxygen deficiency results in increased response to hypoxia] which results in increased abundance of alpha-hydroxyglutarate, in Lung, Cell Line, Tumor (PMID 30381462)
- Oxygen deficiency inhibits the reaction [Vitamin A deficiency results in increased response to oxidative stress], in Jurkat Cells (PMID 18676402)
- [Ozone co-treated with Oxygen] results in increased response to oxidative stress, in Keratinocytes (PMID 26270818)
- Oxygen deficiency affects the reaction [Amiloride results in decreased sodium ion transport], in Nose, Epithelial Cells (PMID 25946147)
- Oxygen deficiency affects stem cell differentiation, in Embryonic Stem Cells (PMID 38909692)
- DICER1 mRNA promotes the reaction [Oxygen deficiency results in increased stem cell fate commitment], in Mammary Glands, Human, Epithelial Cells, Cell Line, Tumor (PMID 25351418)
- Oxygen deficiency results in increased stem cell fate commitment, in Mammary Glands, Human, Epithelial Cells, Cell Line, Tumor (PMID 25351418)
- Chloroquine affects the reaction [Oxygen deficiency results in increased stress granule assembly], in Brain, Cell Line, Tumor (PMID 33203845)
- Clomiphene affects the reaction [Oxygen deficiency results in increased stress granule assembly], in Brain, Cell Line, Tumor (PMID 33203845)
- G3BP1 protein affects the reaction [Raloxifene Hydrochloride affects the reaction [Oxygen deficiency results in increased stress granule assembly]], in Brain, Cell Line, Tumor (PMID 33203845)
- Oxygen deficiency results in increased stress granule assembly, in Brain, Cell Line, Tumor (PMID 33203845)
- Oxygen deficiency results in increased stress granule assembly, in Brain, Tumor Cells, Cultured (PMID 33203845)
- Raloxifene Hydrochloride affects the reaction [Oxygen deficiency results in increased stress granule assembly], in Brain, Cell Line, Tumor (PMID 33203845)
- Raloxifene Hydrochloride affects the reaction [Oxygen deficiency results in increased stress granule assembly], in Brain, Tumor Cells, Cultured (PMID 33203845)
- [Raloxifene Hydrochloride affects the reaction [Oxygen deficiency results in increased stress granule assembly]] which affects the phosphorylation of EIF2S1 protein, in Brain, Cell Line, Tumor (PMID 33203845)
- [Raloxifene Hydrochloride affects the reaction [Oxygen deficiency results in increased stress granule assembly]] which affects the phosphorylation of RPS6 protein, in Brain, Cell Line, Tumor (PMID 33203845)
- [Raloxifene Hydrochloride affects the reaction [Oxygen deficiency results in increased stress granule assembly]] which affects translation, in Brain, Cell Line, Tumor (PMID 33203845)
- Selective Estrogen Receptor Modulators affects the reaction [Oxygen deficiency results in increased stress granule assembly], in Brain, Cell Line, Tumor (PMID 33203845)
- cyclopamine inhibits the reaction [SHH protein inhibits the reaction [[Oxygen deficiency co-treated with Glucose deficiency] results in decreased superoxide dismutase activity]], in Kidney Tubules, Epithelial Cells, Cells, Cultured (PMID 27481074)
- DUSP1 mutant form inhibits the reaction [Oxygen deficiency results in increased superoxide dismutase activity], in Coronary Vessels, Endothelial Cells (PMID 24267255)
- Oxygen deficiency results in increased superoxide dismutase activity, in Coronary Vessels, Endothelial Cells (PMID 24267255)
- SHH protein inhibits the reaction [[Oxygen deficiency co-treated with Glucose deficiency] results in decreased superoxide dismutase activity], in Kidney Tubules, Epithelial Cells, Cells, Cultured (PMID 27481074)
- HIF1A protein affects the reaction [[Oxygen deficiency affects thiamine import across plasma membrane] which results in decreased import of Thiamine], in Colon, Epithelial Cells, Cell Line (PMID 34998824)
- Oxygen deficiency affects thiamine import across plasma membrane, in Colon, Epithelial Cells, Cell Line (PMID 34998824)
- Oxygen deficiency affects thiamine import across plasma membrane, in Colon, Cells, Cultured (PMID 34998824)
- [Oxygen deficiency affects thiamine import across plasma membrane] which results in decreased import of Thiamine, in Colon, Epithelial Cells, Cell Line (PMID 34998824)
- [Oxygen deficiency affects thiamine import across plasma membrane] which results in decreased import of Thiamine, in Colon, Cells, Cultured (PMID 34998824)
- HIF1A protein affects the reaction [[Oxygen deficiency affects thiamine pyrophosphate transmembrane transport] which results in decreased import of Thiamine Pyrophosphate], in Colon, Epithelial Cells, Cell Line (PMID 34998824)
- Oxygen deficiency affects thiamine pyrophosphate transmembrane transport, in Colon, Epithelial Cells, Cell Line (PMID 34998824)
- Oxygen deficiency affects thiamine pyrophosphate transmembrane transport, in Colon, Cells, Cultured (PMID 34998824)
- [Oxygen deficiency affects thiamine pyrophosphate transmembrane transport] which results in decreased import of Thiamine Pyrophosphate, in Colon, Epithelial Cells, Cell Line (PMID 34998824)
- [Oxygen deficiency affects thiamine pyrophosphate transmembrane transport] which results in decreased import of Thiamine Pyrophosphate, in Colon, Cells, Cultured (PMID 34998824)
- EPAS1 gene mutant form inhibits the reaction [Oxygen deficiency results in increased triglyceride biosynthetic process], in Hep G2 Cells (PMID 24503013)
- HIF1A gene mutant form inhibits the reaction [Oxygen deficiency results in increased triglyceride biosynthetic process], in Hep G2 Cells (PMID 24503013)
- Oxygen deficiency results in increased triglyceride biosynthetic process, in Hep G2 Cells (PMID 24503013)
- Oxygen deficiency results in increased triglyceride biosynthetic process, in Prostate, Cell Line, Tumor, Extracellular Vesicles (PMID 26087400)
- [Oxygen deficiency results in increased triglyceride biosynthetic process] which results in increased abundance of Linoleic Acid, in Prostate, Cell Line, Tumor, Extracellular Vesicles (PMID 26087400)
- [Oxygen deficiency results in increased triglyceride biosynthetic process] which results in increased abundance of Palmitic Acid, in Prostate, Cell Line, Tumor, Extracellular Vesicles (PMID 26087400)
- [Oxygen deficiency results in increased triglyceride biosynthetic process] which results in increased abundance of stearic acid, in Prostate, Cell Line, Tumor, Extracellular Vesicles (PMID 26087400)
- HIF1A protein affects the reaction [Oxygen deficiency results in increased tube formation], in Dental Pulp, Stem Cells, Cells, Cultured (PMID 31953908)
- Oxygen deficiency results in increased tube formation, in Human Umbilical Vein Endothelial Cells (PMID 25044713)
- Oxygen deficiency results in increased tube formation, in Dental Pulp, Stem Cells, Cells, Cultured (PMID 31953908)
- SENP1 protein affects the reaction [Oxygen deficiency results in increased tube formation], in Dental Pulp, Stem Cells, Cells, Cultured (PMID 31953908)
- Chloroquine promotes the reaction [Oxygen deficiency results in increased vacuolar acidification], in HeLa Cells, Intracellular Space (PMID 23880069)
- Oxygen deficiency results in increased vacuolar acidification, in HeLa Cells, Intracellular Space (PMID 23880069)
- Almitrine promotes the reaction [Oxygen deficiency results in increased vasoconstriction], in Lung, Blood Vessels (PMID 7685452)
- Lisinopril inhibits the reaction [Oxygen deficiency results in increased vasoconstriction], in Blood Vessels (PMID 8620717)
- Nifedipine inhibits the reaction [Almitrine promotes the reaction [Oxygen deficiency results in increased vasoconstriction]], in Lung, Blood Vessels (PMID 7685452)
- Nifedipine inhibits the reaction [Oxygen deficiency results in increased vasoconstriction], in Pulmonary Artery (PMID 3671896)
- Nifedipine inhibits the reaction [Oxygen deficiency results in increased vasoconstriction], in Lung, Blood Vessels (PMID 3976691, 6476600)
- Oxygen deficiency results in increased vasoconstriction, in Lung (PMID 2627402)
- Oxygen deficiency results in increased vasoconstriction, in Lung, Blood Vessels (PMID 3976691, 6476600, 7685452)
- Oxygen deficiency results in increased vasoconstriction, in Pulmonary Artery (PMID 3671896)
- Oxygen deficiency results in increased vasoconstriction, in Blood Vessels (PMID 8620717)
- Oxygen deficiency promotes the reaction [Adenosine results in increased vasodilation], in Brain (PMID 3396417)
- Mustard Gas inhibits the reaction [Oxygen deficiency results in increased wound healing], in Epidermis, Keratinocytes, Cells, Cultured (PMID 26082309)
- Mustard Gas inhibits the reaction [Oxygen deficiency results in increased wound healing], in Dermis, Fibroblasts, Cells, Cultured (PMID 26082309)
- Oxygen deficiency results in increased wound healing, in Epidermis, Keratinocytes, Cells, Cultured (PMID 26082309)
- Oxygen deficiency results in increased wound healing, in Dermis, Fibroblasts, Cells, Cultured (PMID 26082309)
- Quinolones inhibits the reaction [Mustard Gas inhibits the reaction [Oxygen deficiency results in increased wound healing]], in Epidermis, Keratinocytes, Cells, Cultured (PMID 26082309)
- Quinolones inhibits the reaction [Mustard Gas inhibits the reaction [Oxygen deficiency results in increased wound healing]], in Dermis, Fibroblasts, Cells, Cultured (PMID 26082309)
- [Glucose co-treated with Oxygen deficiency] results in decreased wound healing, spreading of cells, in Human Umbilical Vein Endothelial Cells (PMID 27288104)
- N-(oxo-5,6-dihydrophenanthridin-2-yl)-N,N-dimethylacetamide hydrochloride inhibits the reaction [[Glucose co-treated with Oxygen deficiency] results in decreased wound healing, spreading of cells], in Human Umbilical Vein Endothelial Cells (PMID 27288104)
- Oxygen deficiency affects the reaction [UCHL1 protein affects the reaction [TGFB1 protein results in increased wound healing, spreading of cells]], in A549 Cells (PMID 32371398)
- Oxygen deficiency results in decreased wound healing, spreading of cells, in Human Umbilical Vein Endothelial Cells (PMID 27288104)
- [NADP co-treated with Oxygen] results in increased xenobiotic catabolic process, in Liver, Microsomes (PMID 2383287)
- [[NADP co-treated with Oxygen] results in increased xenobiotic catabolic process] which results in increased metabolism of tianeptine, in Liver, Microsomes (PMID 2383287)
